References for The Viral Pore-forming Membrane Fusion Protein-2 (VMFP2) Family (TC 1.G.2)
============================================================

Apellaniz B., Huarte N., Largo E. and Nieva JL. (2014). The three lives of viral fusion peptides. Chem Phys Lipids. 181:40-55.
Cifuentes-Muñoz, N., W. Sun, G. Ray, P.T. Schmitt, S. Webb, K. Gibson, R.E. Dutch, and A.P. Schmitt. (2017). Mutations in the Transmembrane Domain and Cytoplasmic Tail of Hendra Virus Fusion Protein Disrupt Virus-Like-Particle Assembly. J. Virol. 91:.
Coropceanu, I., E.M. Janke, J. Portner, D. Haubold, T.D. Nguyen, A. Das, C.P.N. Tanner, J.K. Utterback, S.W. Teitelbaum, M.H. Hudson, N.A. Sarma, A.M. Hinkle, C.J. Tassone, A. Eychmüller, D.T. Limmer, M. Olvera de la Cruz, N.S. Ginsberg, and D.V. Talapin. (2022). Self-assembly of nanocrystals into strongly electronically coupled all-inorganic supercrystals. Science 375: 1422-1426.
Crampon, E., E. Covernton, M.C. Vaney, M. Dellarole, S. Sommer, A. Sharma, A. Haouz, P. England, J. Lepault, S. Duquerroy, F.A. Rey, and G. Barba-Spaeth. (2023). New insight into flavivirus maturation from structure/function studies of the yellow fever virus envelope protein complex. mBio e0070623. [Epub: Ahead of Print]
Lamb, R.A. and T.S. Jardetzky. (2007). Structural basis of viral invasion: lessons from paramyxovirus F. Curr. Opin. Struct. Biol. 17: 427-436.
Li Z., Hung C., Paterson RG., Michel F., Fuentes S., Place R., Lin Y., Hogan RJ., Lamb RA. and He B. (2015). Type II integral membrane protein, TM of J paramyxovirus promotes cell-to-cell fusion. Proc Natl Acad Sci U S A. 112(40):12504-9.
McLellan, J.S., M. Chen, S. Leung, K.W. Graepel, X. Du, Y. Yang, T. Zhou, U. Baxa, E. Yasuda, T. Beaumont, A. Kumar, K. Modjarrad, Z. Zheng, M. Zhao, N. Xia, P.D. Kwong, and B.S. Graham. (2013). Structure of RSV fusion glycoprotein trimer bound to a prefusion-specific neutralizing antibody. Science 340: 1113-1117.
Saier, M.H., Jr, V.S. Reddy, B.V. Tsu, M.S. Ahmed, C. Li, and G. Moreno-Hagelsieb. (2016). The Transporter Classification Database (TCDB): recent advances. Nucleic Acids Res 44: D372-379.
von Messling, V., D. Milosevic, P. Devaux, and R. Cattaneo. (2004). Canine distemper virus and measles virus fusion glycoprotein trimers: partial membrane-proximal ectodomain cleavage enhances function. J. Virol. 78: 7894-7903.
White, J.M., S.E. Delos, M. Brecher, and K. Schornberg. (2008). Structures and mechanisms of viral membrane fusion proteins: multiple variations on a common theme. Crit. Rev. Biochem. Mol. Biol. 43: 189-219.
Yao, H., M. Lee, S.Y. Liao, and M. Hong. (2016). Solid-State NMR Investigation of the Structural Topology and Lipid Interactions of a Viral Fusion Protein Chimera Containing the Fusion Peptide and Transmembrane Domain. Biochemistry. [Epub: Ahead of Print]